a cis-delta19-3-oxo-C38:1-[acp] (cpd28455) in ModelSEED biochemistry

formula C52H96N3O10PR2S, charge 0; SMILES *[NH2+][C@@H](COP(=O)([O-])OCC(C)(C)[C@@H](O)C(=O)NCCC(=O)NCCSC(=O)CC(=O)CCCCCCCCCCCCCCC/C=C\CCCCCCCCCCCCCCCCCC)C(*)=O

Synonyms: cis-delta19-3-oxo-C38-ACPs

MetaCyc cis-delta19-3-oxo-C38-ACPs

Formed in:
- Malonyl-acyl-carrierprotein- + a cis-delta17-C36:1-[acp] <=> CO2 + Holo-ACP-Synthases + a cis-delta19-3-oxo-C38:1-[acp] (rxn26532, EC 2.3.1.41)
- Malonyl-acyl-carrierprotein- + a cis-delta17-C36:1-[acp] <=> CO2 + ACP + a cis-delta19-3-oxo-C38:1-[acp] (rxn44785)
Consumed in:
- NADPH + H+ + a cis-delta19-3-oxo-C38:1-[acp] <=> NADP + a cis-delta19-3-hydroxyC38:1-[acp] (rxn26536, EC 1.1.1.100)